Pathway figure: Possible sites of action of thymoquinone in the NO/cGMP/KATP channel pathway
Paper: Role of L-arginine/NO/cGMP/KATP channel signaling pathway in the central and peripheral antinociceptive effect of thymoquinone in rats. Siavash Parvardeh, et al. Iran J Basic Med Sci. 2018 Jun;21(6):625-633. PMC6015243, F8
Possible Homo sapiens genes, matched automatically to the figure's text: SNAP25, ARHGEF12, NOS1, NOS2, NOS3, MTG1, ABCC8

Caption: Possible sites of action of thymoquinone in the NO/cGMP/KATP channel pathway. Nitric oxide (NO) is either released exogenously by SNAP (S-nitroso-N-acetylpenicillamine, the NO donor) or synthesized endogenously from its major precursor L-arginine (L-Arg) by the enzyme nitric oxide synthase (NOS). NO can activate the enzyme soluble guanylyl cyclase resulting in an increase in the cyclic guanosine monophosphate (cGMP) synthesis. Cyclic GMP, as a second messenger, modulates various intracellular targets such as PKG (cGMP-dependent protein kinase) and cGMP-regulated KATP and Kv channels, which contribute to the synaptic transmission of pain impulses in the central and peripheral nervous systems. Dashed arrows indicate an inhibitory effect. SUR1: sulfonylurea receptor-1
